ZNG1B (COBW domain containing 2)
Signalling relations curated in SPIKE. Organism: Homo sapiens.

Interacts with: YWHAQ (Y2H) [PMID 17145710, 17353931]; ECHS1 (IP) [PMID 16169070]; TNFRSF1B (Y2H) [PMID 14743216, 17145710]